Caption: Hippo pathway-targeted inhibitors. Current Hippo pathway-targeted drugs have been discussed in the review, as shown in the figure
Paper: Analysis of the role of the Hippo pathway in cancer. Yanyan Han. J Transl Med. 2019;17:116. PMC6454697, F6
Pathway figure: Hippo pathway-targeted inhibitors
